Complex: HESX1-TLE1 complex
Species: Homo sapiens
Database: CORUM
Description: HESX1 recruits the TLE1 corepressor to specific promoters during pituitary organogenesis. This complex completely abolishes transcriptional activation mediated by PROP1.
Functions: DNA binding; nucleus; Notch signaling pathway; pituitary gland development; negative regulation of DNA-templated transcription
Purification: affinity chromatography technology; anti tag coimmunoprecipitation
Reference: PMID 11731482

Subunits (2):
- TLE1 (TLE family member 1, transcriptional corepressor): Transducin-like enhancer protein 1
- HESX1 (HESX homeobox 1): Homeobox expressed in ES cells 1
